EC 1.15.1.1: superoxide dismutase (BRENDA) (part 18 of 36)
Reaction: 2 superoxide + 2 H+ = O2 + H2O2

Source tissue:
- MnSOD developmental expression, overview; Danio rerio [Lin 2009a]
- MnSOD-2 is constitutively expressed, while synthesis of MnSOD-3 is inducible; Caenorhabditis elegans [Trinh 2008]
- SOD activity during storage at 4°C for 9 days in egg yolk and egg white, overview, no activity change during 6 days storage but between 6th and 9th day, it decreased significantly in egg yolk while remained low but unchanged in egg white; Gallus gallus [Wawrzykowski 2011]
- Sulfolobus solfataricus grows between 50°C and 87°C with an optimum growing temperature of 87°C, but it neither grows nor survives at 90°C; Saccharolobus solfataricus [Yamano 1999a]
- a constitutive mRNA expression of Of-cCu/ZnSOD with higher levels in blood, liver, heart, and brain is observed, no expresion in muscle; Oplegnathus fasciatus [Umasuthan 2014]
- bamboo SODs show developmental and tissue-specific regulation, unique fast-growth phenotype of green bamboo; Bambusa oldhamii [Wu 2011]
- cell growth in the hemolymph of Bombyx mori; Pseudomonas aeruginosa [Iiyama 2007]
- constant expression in plerocercoid larvae and adult worms; Spirometra erinaceieuropaei [Li 2010b]
- cultivation on bean seeds of Phaseolus vulgaris, root colonization and growth of wild-type and mutant strains, overview; Pseudomonas putida [Kim 2000]
- during different developmental stages of Pleurotus ostreatus, the highest expression levels of the Mn-SOD gene appears in the stage of mature fruit bodies, followed by young fruit bodies and vegetative mycelia. The expression of the Mn-SOD gene is developmentally regulated; Pleurotus ostreatus [Wang 2016a]
- enzyme expression pattern analysis; Sonneratia alba [Yang 2015]
- enzyme expression pattern, overview; Cherax quadricarinatus [Gu 2014]
- gene sodB gene, encoding Fe-SOD, is expressed highly in logarithmic phase cells but is downregulated in stationaryphase cells, except when the medium is amended with FeCl3 suggesting that downregulation of Pseudomonas putida sodB in stationary phase cells is due to Fe2+ depletion in this phase of growth. Removal of Fe2+ by adding a Fe-chelator decreases the sodB transcript level, even in logarithmicphase cells; Pseudomonas putida [Wang 2016a]
- growth temperature range of the strain OS-77 is between 5°C and 40°C with its optimum growth temperature of 20°C, the growth pH range of the strain OS-77 is between pH 6.0 and pH 10.0 with optimum growth at pH 8.0, strain OS-77 shows salinity tolerance up to 7.5% w/v NaCl solution; Exiguobacterium sp. [Nonaka 2014]
- measurement of serum and urinary PC-Cu,Zn-SOD concentrations after application of exogenous recombinant human isozyme to male and female humans, overview; Homo sapiens [Broeyer 2008]
- measurement of serum and urinary PC-SOD concentrations after application of exogenous recombinant human isozyme to male and female humans, overview; Homo sapiens [Suzuki 2008]
- not in venom; Leptopilina heterotoma [Colinet 2011]
- optimal conditions for growth of this organism are 82-92°C, pH 3.0-4.0; Acidilobus saccharovorans [Slutskaya 2012]
- organs from eight-leaf growth stage, enzyme MgMnSOD1 expression pattern, overview; Miscanthus x giganteus [Zeng 2015]
- organs from eight-leaf growth stage, enzyme MgMnSOD2 expression pattern, overview; Miscanthus x giganteus [Zeng 2015]
- overview: content of Cu,Zn-SOD and Mn-SOD in rat tissues; Rattus norvegicus [Asayama 1985]
- quantitative determination of an isotopically enriched metalloenzyme containing two different metal isotopes, method development, overview; Bos taurus [Deitrich 2007]
- quantitative real-time PCR enzyme expresion analysis; Sonneratia alba [Wang 2013]
- quantitative real-time PCR enzyme tissue expression analysis; Sonneratia alba [Zeinali 2015]
- real-time PCR enzyme expression analysis; Meretrix meretrix [Gao 2012]
- semi-quantitative enzyme expression analysis in adult tissues shows that the pfSOD mRNA is abundantly expressed in hemocytes and gill and scarcely expressed in other tissues tested; Pinctada fucata [Zeinali 2015]
- the Fe-SOD gene is expressed at low levels in Rhodobacter capsulatus cells grown under anaerobic or semiaerobic conditions, but expression is strongly induced upon exposure of the bacteria to air; Rhodobacter capsulatus [Wang 2016a]
- the enzyme expression is upregulated in the yeast phase; Talaromyces marneffei [Thirach 2007]
- the enzyme is secreted by many cellular lines and it is also released trough a calcium-dependent depolarization mechanism involving SNARE protein SNAP 25; Rattus norvegicus [Secondo 2008]
- tissue specific expression of SOD, no activity in gonad and mantle; Argopecten irradians [Bao 2009]
- A-2780 cell (an ovarian carcinoma cell line); Homo sapiens [Tuller 2009]
- adductor; Pinctada fucata [Anju 2013]
- adrenal gland (enzyme mRNA is only found in the inner zones of adrenal cortex, not the glomerulosa. Enzyme activity in the inner zone mitochondria is enhaced by corticotrophin and by a low-sodium diet, but suppressed by betamethasone); Rattus norvegicus [Raza 2005]
- aorta; Mus musculus [Verreth 2007]
- artery (internal mammary arteries); Homo sapiens [Guzik 2005]
- blood; Oryctolagus cuniculus, Sus scrofa, Oplegnathus fasciatus [Braesen 2007, Wu 2010, Umasuthan 2014]
- bradyzoite (developmental stage of organism); Neospora caninum [Cho 2004]
- brain; Mus musculus, Oplegnathus fasciatus, Homo sapiens [Trubiani 2007, Lukas 2014, Umasuthan 2014, Zhang 2015]
- breast cancer cell (harbors MnSOD with the ala16val polymorphism); Homo sapiens [McAtee 2010]
- bulb; Allium sativum [Sfaxi 2009]
- bulb (isozyme profile, 4 constitutive isozymes, 3 cold-inducible isozymes, overview. The enzyme activity declines in the beginning of storage, that with cold treatment at 4°C rapidly increases. After 7 days, two Fe-Sod isozymes are still active, while the Mn-SOD are inactivated); Fritillaria meleagris [Jevremovic 2010]
- Caco-2 cell; Homo sapiens [Zhang 2015]
- cell culture; Marchantia paleacea [Tanaka 1996]
- cell culture (propagation of the fungus in the Mus musculus macrophage cell line derived from a reticulum sarcoma, J774.1, ATCC TIB-67, the enzyme expression is upregulated during macrophage infection); Talaromyces marneffei [Thirach 2007]
- cell culture (the organism has a very high enzyme content); Sulfolobus acidocaldarius [Schaefer 1996]
- central nervous system; Mus musculus, Homo sapiens [Zhang 2015]
- commercial preparation; Escherichia coli, Bos taurus [Smolik 2014, Ramasarma 2015]
- conidium (accumulation of sodA mRNA in conidia, semi-quantitative expression analysis); Talaromyces marneffei [Thirach 2007]
- cotyledon; Citrullus lanatus subsp. vulgaris, Lens culinaris, Citrullus lanatus [Bueno 1992, Federico 1985, Rodriguez-Serrano 2007]
- culture condition:aerobically-grown cell; Pyrobaculum calidifontis [Amo 2003]
- culture condition:methanol-grown cell; Mycobacterium sp. [Nam 2011]
- culture fluid; Cordyceps militaris [Wang 2005a]
- cyst (germinated cyst, isoform MnSOD2 and low levels of isoform MnSOD1); Phytophthora nicotianae [Blackman 2005]
- digestive gland; Mytilus edulis, Pinctada fucata [Manduzio 2003, Anju 2013, Zeinali 2015]
- egg white (very low activity); Gallus gallus [Wawrzykowski 2011]
- egg yolk (Cu/Zn-superoxide dismutase isozymes); Gallus gallus [Wawrzykowski 2011]
- egg yolk (plasma, isozyme pattern, overview); Gallus gallus [Wawrzykowski 2011]
- epimastigote; Trypanosoma cruzi [Mateo 2008]
- erythrocyte; Bos taurus, Homo sapiens, Mus musculus, Rattus norvegicus [Keele 1971, Cass 1985, Bannister 1984, Rigo 1975, Fee 1973, Jabusch 1980, Briggs 1978, Ye 2006, Goldstein 2006, Jiang 2006, Donate 2008, Prabhu 2007, Zhan 2009, Rasheed 2014, Ramasarma 2015]
- erythrocyte (Cu,Zn-SOD); Bos taurus, Homo sapiens, Canis lupus familiaris [Calabrese 1972, Fujii 1995, Ikeda 1995]
- erythrocyte (EC-SOD); Homo sapiens [Marklund 1984]
- erythrocyte (isozyme Cu/Zn SOD); Gallus gallus [Wawrzykowski 2011]
- fat body (larval tissue); Hyphantria cunea [Yamamoto 2007]
- flower; Sonneratia alba [Wang 2013, Zeinali 2015, Yang 2015]
- foam cell; Mus musculus [Verreth 2007]
- fruit; Pisum sativum, Citrus limon, Solanum lycopersicum, Sonneratia alba [Sawada 1972, Lin 2002, Kumar 2004, Zeinali 2015, Yang 2015]
- fruit (high expression level); Sonneratia alba [Wang 2013]
- fruit (immature green fruit); Psidium guajava [Sivaprakasam 2004]
- fruit body; Pleurotus ostreatus [Wang 2016a]
- germ; Triticum aestivum [Munkres 1990]
- GH3 cell; Rattus norvegicus [Secondo 2008]
- gill; Mytilus edulis, Penaeus japonicus, Pinctada fucata, Cherax quadricarinatus [Manduzio 2003, Lin 2009b, Anju 2013, Zeinali 2015, Gu 2014]
- gill (cytoplasmic manganese SOD); Penaeus vannamei [Zeinali 2015]
- gill (low expression level); Oplegnathus fasciatus [Umasuthan 2014]
- gonad; Pinctada fucata [Anju 2013]
- HCC-38 cell; Homo sapiens [McAtee 2010]
- head kidney (low expression level); Oplegnathus fasciatus [Umasuthan 2014]
- heart; Bos taurus, Pinctada fucata, Oplegnathus fasciatus, Cherax quadricarinatus [Keele 1971, Anju 2013, Umasuthan 2014, Gu 2014]
- heart (Cu,Zn-SOD, in vessels, including endothelium); Canis lupus familiaris [Ikeda 1995]
- heart (Mn-SOD, endothelium); Canis lupus familiaris [Ikeda 1995]
- heart (cytoplasmic manganese SOD); Penaeus vannamei [Zeinali 2015]
- hemocyte; Penaeus japonicus, Pinctada fucata, Cherax quadricarinatus [Lin 2009b, Anju 2013, Zeinali 2015, Gu 2014]
- hemocyte (Cg-EcSOD-expressing hemocytes were seen in blood circulation, in connective tissues, and closely associated to endothelium blood vessels. Cg-EcSOD presents in its amino acid sequence a LPS-binding motif found in the endotoxin receptor CD14, the protein displays an affinity to Escherichia coli bacteria and to LPS and lipid A); Crassostrea gigas [Zeinali 2015]
- hemocyte (cytoplasmic manganese SOD); Penaeus vannamei [Zeinali 2015]
- hemocyte (larval tissue); Hyphantria cunea [Yamamoto 2007]
- hemocyte (low expression rate); Meretrix meretrix [Gao 2012]
- hepatocyte; Argopecten irradians [Bao 2009]
- hepatocyte (from hepatitis B virus-infected mice); Mus musculus [Yao 2009]
- hepatopancreas; Penaeus japonicus, Paralichthys olivaceus, Cherax quadricarinatus [Lin 2009b, Wang 2011, Gu 2014]
- hepatopancreas (cytoplasmic manganese SOD); Penaeus vannamei [Zeinali 2015]
- hepatopancreas (high expression rate); Meretrix meretrix [Gao 2012]
- hepatopancreas (real time quantitative PCR expression analysis of cytoplasmic Cu,Zn-SOD); Haliotis diversicolor supertexta [Zhang 2008]
- hypha (isoform MnSOD1); Phytophthora nicotianae [Blackman 2005]
- hypothalamus (TCAP-1-responsive, immortalized N38 cells); Mus musculus [Trubiani 2007]
- internode; Miscanthus x giganteus [Zeng 2015]
- intestine; Penaeus japonicus, Cherax quadricarinatus [Lin 2009b, Gu 2014]
- intestine (cytoplasmic manganese SOD); Penaeus vannamei [Zeinali 2015]
- intestine (low expression level); Oplegnathus fasciatus [Umasuthan 2014]
- kernel; Zea mays [Baum 1983]
- kidney (low expression level); Oplegnathus fasciatus [Umasuthan 2014]
- larva; Spirometra erinaceieuropaei [Li 2010b]
- larva (fourth-instar larva); Hyphantria cunea [Yamamoto 2007]
- leaf; Pisum sativum, Nuphar lutea, Solanum lycopersicum, Spinacia oleracea, Brassica rapa subsp. oleifera, Ginkgo biloba, Vigna unguiculata, Nicotiana tabacum, Curcuma longa, Fritillaria meleagris, Triticum aestivum, Avicennia marina, Bruguiera gymnorhiza, Sonneratia alba, Piper betle, Miscanthus x giganteus, Curcuma aromatica [Sevilla 1982, Salin 1982, Kwiatowski 1986, Sevilla 1980, Asada 1973, Hayakawa 1985, Salin 1980, Kwiatowski 1985, Duke 1985, Palma 1998, Moran 2003, Sheng 2004, Kochhar 2008, Jevremovic 2010, Asthir 2011, Zeinali 2017, Zeinali 2015, Yang 2015, Liu 2015, Zeng 2015, Kumar 2014]
- leaf (during the early stretching of soybean leaves, removing cytokines or growth factors can induce Fe-SOD mRNA accumulation. In contrast, Fe-SOD mRNA accumulation is normal during any other stage by removing cytokines or growth factors. Fe-SOD expression is related to whether the development stage is leaf expansion or not); Glycine max [Wang 2016a]
- leaf (high expression level); Sonneratia alba [Wang 2013]
- leaf (highest expression in leaf tissues); Sonneratia alba [Zeinali 2015]
- leaf (tissue extracts); Jatropha curcas [Soares 2016]
- leaf bud; Miscanthus x giganteus [Zeng 2015]
- leaf sheath; Miscanthus x giganteus [Zeng 2015]

References:
[Keele 1971] Keele, B.B.; McCord, J.M.; Fridovich, I. Further characterization of bovine superoxide dismutase and its isolation from bovine heart (1971), J. Biol. Chem., 246, 2875-2880.
[Sawada 1972] Sawada, Y.; Ohyama, T.; Yamazaki, I. Preparation and physicochemical properties of green pea superoxide dismutase (1972), Biochim. Biophys. Acta, 268, 305-312.
[Cass 1985] Cass, A.E.G. Superoxide dismutases (1985), Top. Mol. Struct. Biol., 6, 121-156.
[Bannister 1984] Bannister, J.V.; Bannister, W.H. Isolation and characterization of superoxide dismutase (1984), Methods Enzymol., 105, 88-93.
[Munkres 1990] Munkres, K.D. Purification of exocellular superoxide dismutases (1990), Methods Enzymol., 186, 249-260.
[Bueno 1992] Bueno, P.; del Rio, L.A. Purification and properties of glyoxysomal cuprozinc superoxide dismutase from watermelon cotyledons (Citrullus vulgaris Schrad) (1992), Plant Physiol., 98, 331-336.
[Sevilla 1982] Sevilla, F.; Lopez-Gorge, J.; del Rio, L.A. Characterization of a manganese superoxide dismutase from the higher plant Pisum sativum (1982), Plant Physiol., 70, 1321-1326.
[Salin 1982] Salin, M.L.; Bridges, S.M. Isolation and characterization of an iron-containing superoxide dismutase from water lily, Nuphar luteum (1982), Plant Physiol., 69, 161-165.
[Kwiatowski 1986] Kwiatowski, J.; Kaniuga, Z. Isolation and characterization of cytosolic and chloroplast isoenzymes of Cu,Zn-superoxide dismutase from tomato leaves and their relationship to other Cu,Zn-superoxide dismutases (1986), Biochim. Biophys. Acta, 874, 99-115.
[Rigo 1975] Rigo, A.; Viglino, P.; Rotilio, G. Kinetic study of o2-dismutation by bovine superoxide dismutase. Evidence for saturation of the catalytic sites by O-2 (1975), Biochem. Biophys. Res. Commun., 63, 1013-1018.
[Fee 1973] Fee, J.A.; DeCorleto, P.E. Observations on the oxidation-reduction properties of bovine erythrocyte superoxide dismutase (1973), Biochemistry, 12, 4893-4899.
[Jabusch 1980] Jabusch, J.R.; Farb, D.I.; Kerschensteiner, D.A.; Deutsch, H.F. Some sulfhydryl properties and primary structure of human erythrocyte superoxide dismutase (1980), Biochemistry, 19, 2310-2316.
[Briggs 1978] Briggs, R.G.; Fee, J.A. Further characterization of human erythrocyte superoxide dismutase (1978), Biochim. Biophys. Acta, 537, 86-99.
[Marklund 1984] Marklund, S.L. Properties of extracellular superoxide dismutase from human lung (1984), Biochem. J., 220, 269-272.
[Asayama 1985] Asayama, K.; Burr, I.M. Rat superoxide dismutases. Purification, labeling, immunoassay, and tissue concentration (1985), J. Biol. Chem., 260, 2212-2217.
[Sevilla 1980] Sevilla, F.; Lopez-Gorge, J.; Gomez, M.; del Rio, L.A. Manganese superoxide dismutase from a higher plant. Purification of a new Mn-containing enzyme (1980), Planta, 150, 153-157.
[Asada 1973] Asada, K.; Urano, M.; Takahashi, M. Subcellular location of superoxide dismutase in spinach leaves and preparation and properties of crystalline spinach superoxide dismutase (1973), Eur. J. Biochem., 36, 257-266.
[Federico 1985] Federico, R.; Medda, R.; Floris, G. Superoxide dismutase from Lens esculenta (1985), Plant Physiol., 78, 357-358.
[Hayakawa 1985] Hayakawa, T.; Kanematsu, S.; Asada, K. Purification and characterization of thylakoid-bound Mn-superoxide dismutase in spinach chloroplasts (1985), Planta, 166, 111-116.
[Salin 1980] Salin, M.L.; Bridges, S.M. Isolation and characterization of an iron-containing superoxide dismutase from a eucaryote, Brassica campestris (1980), Arch. Biochem. Biophys., 201, 369-374.
[Baum 1983] Baum, J.A.; Chandlee, J.M.; Scandalios, J.G. Purification and partial characterization of a genetically-defined superoxide dismutase (SOD-1) associated with maize chloroplasts (1983), Plant Physiol., 73, 31-35.
[Kwiatowski 1985] Kwiatowski, J.; Safianowska, A.; Kaniuga, Z. Isolation and characterization of an iron-containing superoxide dismutase from tomato leaves, Lycopersicon esculentum (1985), Eur. J. Biochem., 146, 459-466.
[Duke 1985] Duke, M.V.; Salin, M.L. Purification and characterization of an iron-containing superoxide dismutase from a eucaryote, Ginkgo biloba (1985), Arch. Biochem. Biophys., 243, 305-314.
[Calabrese 1972] Calabrese, L.; Rotilio, G.; Mondovi, B. Cobalt erythrocuprein: preparation and properties (1972), Biochim. Biophys. Acta, 263, 827-829.
[Tanaka 1996] Tanaka, K.; Takio, S.; Yamamoto, I.; Satoh, T. Purification of the cytosolic CuZn-superoxide dismutase (CuZn-SOD) of Marchantia paleacea var. diptera and its resemblance to CuZn-SOD from chloroplasts (1996), Plant Cell Physiol., 37, 523-529.
[Fujii 1995] Fujii, J.; Myint, T.; Seo, H.G.; Kyanoki, Y.; Ikeda, Y.; Taniguchi, N. Characterization of wild-type and amyotrophic lateral sclerosis-related mutant Cu,Zn-superoxide dismutases overproduced in baculovirus-infected insect cells (1995), J. Neurochem., 64, 1456-1461.
[Ikeda 1995] Ikeda, K.; Matsumi, S.; Magara, T.; Nakagawa, S. Purification and characterization of canine manganese superoxide dismutase and its immunohistochemical localization in canine heart compared with that of copper-zinc superoxide dismutase (1995), Int. J. Biochem. Cell Biol., 27, 1257-1265.
[Palma 1998] Palma, J.M.; Lopez-Huertas, E.; Corpas, F.J.; Sandalio, L.M.; Gomez, M.; Del Rio, L.A. Peroxisomal manganese superoxide dismutase: purification and properties of the isoenzyme from pea leaves (1998), Physiol. Plant., 104, 720-726.
[Lin 2002] Lin, M.W.; Lin, M.T.; Lin, C.T. Copper/zinc-superoxide dismutase from lemon cDNA and enzyme stability (2002), J. Agric. Food Chem., 50, 7264-7270.
[Manduzio 2003] Manduzio, H.; Monsinjon, T.; Rocher, B.; Leboulenger, F.; Galap, C. Characterization of an inducible isoform of the Cu/Zn superoxide dismutase in the blue mussel Mytilus edulis (2003), Aquat. Toxicol., 64, 73-83.
[Kumar 2004] Kumar, S.; Dhillon, S.; Singh, D.; Singh, R. Partial purification and characterization of superoxide dismutase from tomato (Lycopersion esculentum) fruit (2004), J. Food Sci. Nutr., 9, 283-288.
[Cho 2004] Cho, M.H.; Na, B.K.; Song, K.J.; Cho, J.H.; Kang, S.W.; Lee, K.H.; Song, C.Y.; Kim, T.S. Cloning, expression, and characterization of iron-containing superoxide dismutase from Neospora caninum (2004), J. Parasitol., 90, 278-285.
[Sivaprakasam 2004] Sivaprakasam, G.; Singh, D.; Dhillon, S.; Malhotra, S.P.; Ahlawat, T.R.; Singh, R. Purification and characterization of superoxide dismutase from guava (Psidium guajava L.) (2004), Physiol. Mol. Biol. Plants, 10, 59-64.
[Moran 2003] Moran, J.F.; James, E.K.; Rubio, M.C.; Sarath, G.; Klucas, R.V.; Becana, M. Functional characterization and expression of a cytosolic iron-superoxide dismutase from cowpea root nodules (2003), Plant Physiol., 133, 773-782.
[Sheng 2004] Sheng, L.; Zheng, X.; Tong, H.; Liu, S.; Du, J.; Liu, Q. Purification and characterization of cytosolic isoenzyme III of Cu,Zn-superoxide dismutase from tobacco leaves (2004), Plant Sci., 167, 1235-1241.
[Ye 2006] Ye, M.; English, A.M. Binding of polyaminocarboxylate chelators to the active-site copper inhibits the GSNO-reductase activity but not the superoxide dismutase activity of Cu,Zn-superoxide dismutase (2006), Biochemistry, 45, 12723-12732.
[Wang 2005a] Wang, Z.; He, Z.; Li, S.; Yuan, Q. Purification and partial characterization of Cu,Zn containing superoxide dismutase from entomogenous fungal species Cordyceps militaris (2005), Enzyme Microb. Technol., 36, 862-869.
[Goldstein 2006] Goldstein, S.; Fridovich, I.; Czapski, G. Kinetic properties of Cu,Zn-superoxide dismutase as a function of metal content-order restored (2006), Free Radic. Biol. Med., 41, 937-941.
[Jiang 2006] Jiang, W.; Shen, T.; Han, Y.; Pan, Q.; Liu, C. Divalent-metal-dependent nucleolytic activity of Cu, Zn superoxide dismutase (2006), J. Biol. Inorg. Chem., 11, 835-848.
[Raza 2005] Raza, F.S.; Okamoto, M.; Takemori, H.; Vinson, G.P. Manganese superoxide dismutase activity in the rat adrenal (2005), J. Endocrinol., 184, 77-84.
[Guzik 2005] Guzik, T.J.; Olszanecki, R.; Sadowski, J.; Kapelak, B.; Rudzi?ski, P.; Jopek, A.; Kawczynska, A.; Ryszawa, N.; Loster, J.; Jawien, J.; Czesnikiewicz-Guzik, M.; Channon, K.M.; Korbut, R. Superoxide dismutase activity and expression in human venous and arterial bypass graft vessels (2005), J. Physiol. Pharmacol., 56, 313-323.
[Blackman 2005] Blackman, L.M.; Mitchell, H.J.; Hardham, A.R. Characterisation of manganese superoxide dismutase from Phytophthora nicotianae (2005), Mycol. Res., 109, 1171-1183.
[Kim 2000] Kim, Y.C.; Miller, C.D.; Anderson, A.J. Superoxide dismutase activity in Pseudomonas putida affects utilization of sugars and growth on root surfaces (2000), Appl. Environ. Microbiol., 66, 1460-1467.
[Iiyama 2007] Iiyama, K.; Chieda, Y.; Lee, J.M.; Kusakabe, T.; Yasunaga-Aoki, C.; Shimizu, S. Effect of superoxide dismutase gene inactivation on virulence of Pseudomonas aeruginosa PAO1 toward the silkworm, Bombyx mori (2007), Appl. Environ. Microbiol., 73, 1569-1575.
[Schaefer 1996] Schaefer, T.; Boenisch, H.; Kardinahl, S.; Schmidt, C.; Schaefer, G. Three extremely thermostable proteins from Sulfolobuc and a reappraisal of the 'traffic rules' (1996), Biol. Chem., 377, 505-512.
[Yamano 1999a] Yamano, S.; Maruyama, T. An azide-insensitive superoxide dismutase from a hyperthermophilic archaeon, Sulfolobus solfataricus (1999), J. Biochem., 125, 186-193.
[Deitrich 2007] Deitrich, C.L.; Raab, A.; Pioselli, B.; Thomas-Oates, J.E.; Feldmann, J. Chemical preparation of an isotopically enriched superoxide dismutase and its characterization as a standard for species-specific isotope dilution analysis (2007), Anal. Chem., 79, 8381-8390.
[Yamamoto 2007] Yamamoto, K.; Kimura, M.; Aso, Y.; Banno, Y.; Koga, K. Characterization of superoxide dismutase from the fall webworm, Hyphantria cunea: comparison of its properties to superoxide dismutase from the silkworm Bombyx mori (2007), Appl. Entomol. Zool., 42, 465-472.
[Secondo 2008] Secondo, A.; De Mizio, M.; Zirpoli, L.; Santillo, M.; Mondola, P. The Cu-Zn superoxide dismutase (SOD1) inhibits ERK phosphorylation by muscarinic receptor modulation in rat pituitary GH3 cells (2008), Biochem. Biophys. Res. Commun., 376, 143-147.
[Donate 2008] Donate, F.; Juarez, J.C.; Burnett, M.E.; Manuia, M.M.; Guan, X.; Shaw, D.E.; Smith, E.L.; Timucin, C.; Braunstein, M.J.; Batuman, O.A.; Mazar, A.P. Identification of biomarkers for the antiangiogenic and antitumour activity of the superoxide dismutase 1 (SOD1) inhibitor tetrathiomolybdate (ATN-224) (2008), Br. J. Cancer, 98, 776-783.
[Broeyer 2008] Broeyer, F.J.; van Aken, B.E.; Suzuki, J.; Kemme, M.J.; Schoemaker, H.C.; Cohen, A.F.; Mizushima, Y.; Burggraaf, J. The pharmacokinetics and effects of a long-acting preparation of superoxide dismutase (PC-SOD) in man (2008), Br. J. Clin. Pharmacol., 65, 22-29.
[Verreth 2007] Verreth, W.; De Keyzer, D.; Davey, P.C.; Geeraert, B.; Mertens, A.; Herregods, M.C.; Smith, G.; Desjardins, F.; Balligand, J.L.; Holvoet, P. Rosuvastatin restores superoxide dismutase expression and inhibits accumulation of oxidized LDL in the aortic arch of obese dyslipidemic mice (2007), Br. J. Pharmacol., 151, 347-355.
[Trubiani 2007] Trubiani, G.; Al Chawaf, A.; Belsham, D.D.; Barsyte-Lovejoy, D.; Lovejoy, D.A. Teneurin carboxy (C)-terminal associated peptide-1 inhibits alkalosis-associated necrotic neuronal death by stimulating superoxide dismutase and catalase activity in immortalized mouse hypothalamic cells (2007), Brain Res., 1176, 27-36.
[Prabhu 2007] Prabhu, H.R.; Nandini, M. Inhibition of selenium dependent glutathione peroxidase and superoxide dismutase in rats by diethyldithiocarbamate: effect of pre-administration of alpha-tocopherol (2007), Indian J. Exp. Biol., 45, 465-468.
[Braesen 2007] Braesen, J.H.; Leppaenen, O.; Inkala, M.; Heikura, T.; Levin, M.; Ahrens, F.; Rutanen, J.; Pietsch, H.; Bergqvist, D.; Levonen, A.L.; Basu, S.; Zeller, T.; Kloeppel, G.; Laukkanen, M.O.; Ylae-Herttuala, S. Extracellular superoxide dismutase accelerates endothelial recovery and inhibits in-stent restenosis in stented atherosclerotic Watanabe heritable hyperlipidemic rabbit aorta (2007), J. Am. Coll. Cardiol., 50, 2249-2253.
[Rodriguez-Serrano 2007] Rodriguez-Serrano, M.; Romero-Puertas, M.C.; Pastori, G.M.; Corpas, F.J.; Sandalio, L.M.; del Rio, L.A.; Palma, J.M. Peroxisomal membrane manganese superoxide dismutase: characterization of the isozyme from watermelon (Citrullus lanatus Schrad.) cotyledons (2007), J. Exp. Bot., 58, 2417-2427.
[Suzuki 2008] Suzuki, J.; Broeyer, F.; Cohen, A.; Takebe, M.; Burggraaf, J.; Mizushima, Y. Pharmacokinetics of PC-SOD, a lecithinized recombinant superoxide dismutase, after single- and multiple-dose administration to healthy Japanese and Caucasian volunteers (2008), J. Clin. Pharmacol., 48, 184-192.
[Thirach 2007] Thirach, S.; Cooper, C.R.; Vanittanakom, P.; Vanittanakom, N. The copper, zinc superoxide dismutase gene of Penicillium marneffei: cloning, characterization, and differential expression during phase transition and macrophage infection (2007), Med. Mycol., 45, 409-417.
[Zhang 2008] Zhang, K.; Wang, G.; Zou, Z.; Jia, X.; Wang, S.; Lin, P.; Chen, Y.; Zhang, Z.; Wang, Y. Cloning, characterization and TBT exposure response of CuZn superoxide dismutase from Haliotis diversicolor supertexta (2008), Mol. Biol. Rep., 36, 583-594.
[Trinh 2008] Trinh, C.H.; Hunter, T.; Stewart, E.E.; Phillips, S.E.; Hunter, G.J. Purification, crystallization and X-ray structures of the two manganese superoxide dismutases from Caenorhabditis elegans (2008), Acta Crystallogr. Sect. F, 64, 1110-1114.
[Zhan 2009] Zhan, Z.J.; Zhou, Z.G.; Shan, W.G. Preparation and characterization of Cu,Zn-superoxide dismutase covalently modified by polyunsaturated fatty acids (2009), Biochemistry (Moscow), 74, 1266-1269.
[Sfaxi 2009] Sfaxi, I.H.; Ferraro, D.; Fasano, E.; Pani, G.; Limam, F.; Marzouki, M.N. Inhibitory effects of a manganese superoxide dismutase isolated from garlic (Allium sativum L.) on in vitro tumoral cell growth (2009), Biotechnol. Prog., 25, 257-264.
[Yao 2009] Yao, D.; Li, H.; Gou, Y.; Zhang, H.; Vlessidis, A.G.; Zhou, H.; Evmiridis, N.P.; Liu, Z. Betulinic acid-mediated inhibitory effect on hepatitis B virus by suppression of manganese superoxide dismutase expression (2009), FEBS J., 276, 2599-2614.
[Bao 2009] Bao, Y.; Li, L.; Wu, Q.; Zhang, G. Cloning, characterization, and expression analysis of extracellular copper/zinc superoxide dismutase gene from bay scallop Argopecten irradians (2009), Fish Shellfish Immunol., 27, 17-25.
[Lin 2009a] Lin, C.T.; Tseng, W.C.; Hsiao, N.W.; Chang, H.H.; Ken, C.F. Characterization, molecular modelling and developmental expression of zebrafish manganese superoxide dismutase (2009), Fish Shellfish Immunol., 27, 318-324.
[Lin 2009b] Lin, Y.C.; Lee, F.F.; Wu, C.L.; Chen, J.C. Molecular cloning and characterization of a cytosolic manganese superoxide dismutase (cytMnSOD) and mitochondrial manganese superoxide dismutase (mtMnSOD) from the kuruma shrimp Marsupenaeus japonicus (2009), Fish Shellfish Immunol., 28, 143-150.
[Mateo 2008] Mateo, H.; Marin, C.; Perez-Cordon, G.; Sanchez-Moreno, M. Purification and biochemical characterization of four iron superoxide dismutases in Trypanosoma cruzi (2008), Mem. Inst. Oswaldo Cruz, 103, 271-276.
[Tuller 2009] Tuller, E.R.; Beavers, C.T.; Lou, J.R.; Ihnat, M.A.; Benbrook, D.M.; Ding, W.Q. Docosahexaenoic acid inhibits superoxide dismutase 1 gene transcription in human cancer cells: the involvement of peroxisome proliferator-activated receptor alpha and hypoxia-inducible factor-2alpha signaling (2009), Mol. Pharmacol., 76, 588-595.
[Kochhar 2008] Kochhar, S.; Kochhar, V.K. Identification and characterization of a super-stable Cu-Zn SOD from leaves of turmeric (Curcuma longa L.) (2008), Planta, 228, 307-318.
[Jevremovic 2010] Jevremovic, S.; Petric, M.; Zivkovic, S.; Trifunovic, M.; Subotic, A. Superoxide dismutase activity and isoenzyme profiles in bulbs of snakes head fritillary in response to cold treatment (2010), Arch. Biol. Sci., 62, 553-558.
[Wu 2010] Wu, J.R.; Lin, Y.; Zheng, Z.Y.; Lin, C.C.; Zhan, X.B.; Shen, Y.Q. Improvement of the CuZn-superoxide dismutase enzyme activity and stability as a therapeutic agent by modification with polysialic acids (2010), Biotechnol. Lett., 32, 1939-1945.
[Wang 2011] Wang, Y.; Osatomi, K.; Nagatomo, Y.; Yoshida, A.; Hara, K. Purification, molecular cloning, and some properties of a manganese-containing superoxide dismutase from Japanese flounder (Paralichthys olivaceus) (2011), Comp. Biochem. Physiol. B, 158, 289-296.
[Wawrzykowski 2011] Wawrzykowski, J.; Kankofer, M. Changes in activity during storage and characteristics of superoxide dismutase from hen eggs (Gallus gallus domesticus) (2011), Eur. Food Res. Technol., 232, 479-484.
[McAtee 2010] McAtee, B.; Yager, J. Manganese superoxide dismutase: Effect of the ala16val polymorphism on protein, activity, and mRNA levels in human breast cancer cell lines and stably transfected mouse embryonic fibroblasts (2010), Mol. Cell. Biochem., 335, 107-118.
[Li 2010b] Li, A.H.; Na, B.K.; Ahn, S.K.; Cho, S.H.; Pak, J.H.; Park, Y.K.; Kim, T.S. Functional expression and characterization of a cytosolic copper/zinc-superoxide dismutase of Spirometra erinacei (2010), Parasitol. Res., 106, 627-635.
[Wu 2011] Wu, T.H.; Liao, M.H.; Kuo, W.Y.; Huang, C.H.; Hsieh, H.L.; Jinn, T.L. Characterization of copper/zinc and manganese superoxide dismutase in green bamboo (Bambusa oldhamii): Cloning, expression and regulation (2011), Plant Physiol. Biochem., 49, 195-200.
[Slutskaya 2012] Slutskaya, E.S.; Bezsudnova, E.Y.; Mardanov, A.V.; Safenkova, I.V.; Kleimenov, S.Y.; Chebotareva, N.A.; Gumerov, V.M.; Ravin, N.V.; Skryabin, K.G.; Popov, V.O. Iron-dependent superoxide dismutase from novel thermoacidophilic crenarchaeon Acidilobus saccharovorans: from gene to active enzyme (2012), Biochemistry (Moscow), 77, 1368-1376.
[Nonaka 2014] Nonaka, K.; Yoon, K.S.; Ogo, S. Biochemical characterization of psychrophilic Mn-superoxide dismutase from newly isolated Exiguobacterium sp. OS-77 (2014), Extremophiles, 18, 363-373.
[Anju 2013] Anju, A.; Jeswin, J.; Thomas, P.C.; Paulton, M.P.; Vijayan, K.K. Molecular cloning, characterization and expression analysis of cytoplasmic Cu/Zn-superoxide dismutase (SOD) from pearl oyster Pinctada fucata (2013), Fish Shellfish Immunol., 34, 946-950.
[Asthir 2011] Asthir, B.; Koundal, A.; Bains, N.S. Kinetic properties of cell wall bound superoxide dismutase in leaves of wheat (Triticum aestivum L.) following stripe rust (Puccinia striiformis) infection (2011), Indian J. Biochem. Biophys., 48, 341-345.
[Amo 2003] Amo, T.; Atomi, H.; Imanaka, T. Biochemical properties and regulated gene expression of the superoxide dismutase from the facultatively aerobic hyperthermophile Pyrobaculum calidifontis (2003), J. Bacteriol., 185, 6340-6347.
[Colinet 2011] Colinet, D.; Cazes, D.; Belghazi, M.; Gatti, J.L.; Poirie, M. Extracellular superoxide dismutase in insects: characterization, function, and interspecific variation in parasitoid wasp venom (2011), J. Biol. Chem., 286, 40110-40121.
[Nam 2011] Nam, J.S.; Yoon, J.H.; Lee, H.I.; Kim, S.W.; Ro, Y.T. Molecular cloning, purification, and characterization of a superoxide dismutase from a fast-growing Mycobacterium sp. strain JC1 DSM 3803 (2011), J. Microbiol., 49, 399-406.
[Gao 2012] Gao, X.; He, C.; Liu, H.; Li, H.; Zhu, D.; Cai, S.; Xia, Y.; Wang, Y.; Yu, Z. Intracellular Cu/Zn superoxide dismutase (Cu/Zn-SOD) from hard clam Meretrix meretrix: its cDNA cloning, mRNA expression and enzyme activity (2012), Mol. Biol. Rep., 39, 10713-10722.
[Wang 2013] Wang, F.; Wu, Q.; Zhang, Z.; Chen, S.; Zhou, R. Cloning, expression, and characterization of iron superoxide dismutase in Sonneratia alba, a highly salt tolerant mangrove tree (2013), Protein J., 32, 259-265.
[Wang 2016a] Wang, W.; Xia, M.X.; Chen, J.; Yuan, R.; Deng, F.N.; Shen, F.F. Gene expression characteristics and regulation mechanisms of superoxide dismutase and its physiological roles in plants under stress (2016), Biochemistry (Moscow), 81, 465-480 .
[Smolik 2014] Smolik, A.C.; Bengez-Pudja, L.; Cheng, I.; Mascotti, D.P. Characterization of E. coli manganese superoxide dismutase binding to RNA and DNA (2014), Biochim. Biophys. Acta, 1844, 2251-2256 .
[Lukas 2014] Lukas, T.J.; Schiltz, G.E.; Arrat, H.; Scheidt, K.; Siddique, T. Discovery of 1,3,4-oxidiazole scaffold compounds as inhibitors of superoxide dismutase expression (2014), Bioorg. Med. Chem. Lett., 24, 1532-1537 .
[Umasuthan 2014] Umasuthan, N.; Bathige, S.D.; Thulasitha, W.S.; Qiang, W.; Lim, B.S.; Lee, J. Characterization of rock bream (Oplegnathus fasciatus) cytosolic Cu/Zn superoxide dismutase in terms of molecular structure, genomic arrangement, stress-induced mRNA expression and antioxidant function (2014), Comp. Biochem. Physiol. B, 176, 18-33 .
[Rasheed 2014] Rasheed, Z.; Alzolibani, A.A.; Al-Shobaili, H.A.; Saif, G.B.; Al Robaee, A.A. Biochemical and immunological studies on erythrocytes superoxide dismutase modified by nitric oxide in patients with alopecia areata implications in alopecia patchy persistent and alopecia universalis (2014), Immunol. Lett., 160, 50-57 .
[Zeinali 2017] Zeinali, F.; Homaei, A.; Kamrani, E. Identification and kinetic characterization of a novel superoxide dismutase from Avicennia marina an antioxidant enzyme with unique features (2017), Int. J. Biol. Macromol., 105, 1556-1562 .
[Zeinali 2015] Zeinali, F.; Homaei, A.; Kamrani, E. Sources of marine superoxide dismutases characteristics and applications (2015), Int. J. Biol. Macromol., 79, 627-637 .
[Yang 2015] Yang, E.; Yi, S.; Bai, F.; Niu, D.; Zhong, J.; Wu, Q.; Chen, S.; Zhou, R.; Wang, F. Cloning, characterization and expression pattern analysis of a cytosolic copper/zinc superoxide dismutase (SaCSD1) in a highly salt tolerant mangrove (Sonneratia alba) (2015), Int. J. Mol. Sci., 17, E4 .
[Liu 2015] Liu, Y.C.; Lee, M.R.; Chen, C.J.; Lin, Y.C.; Ho, H.C. Purification of Cu/Zn superoxide dismutase from Piper betle leaf and its characterization in the oral cavity (2015), J. Agric. Food Chem., 63, 2225-2232 .
[Zhang 2015] Zhang, Y.; Zhao, K.T.; Fox, S.G.; Kim, J.; Kirsch, D.R.; Ferrante, R.J.; Morimoto, R.I.; Silverman, R.B. Tertiary amine pyrazolones and their salts as inhibitors of mutant superoxide dismutase 1-dependent protein aggregation for the treatment of amyotrophic lateral sclerosis (2015), J. Med. Chem., 58, 5942-5949 .
[Ramasarma 2015] Ramasarma, T.; Rao, A.V.; Devi, M.M.; Omkumar, R.V.; Bhagyashree, K.S.; Bhat, S.V. New insights of superoxide dismutase inhibition of pyrogallol autoxidation (2015), Mol. Cell. Biochem., 400, 277-285 .
[Zeng 2015] Zeng, X.; Cheng, N.; Zheng, X.; Diao, Y.; Fang, G.; Jin, S.; Zhou, F.; Hu, Z. Molecular cloning and characterization of two manganese superoxide dismutases from Miscanthus x giganteus (2015), Plant Cell Rep., 34, 2137-2149 .
[Kumar 2014] Kumar, A.; Kaachra, A.; Bhardwaj, S.; Kumar, S. Copper, zinc superoxide dismutase of Curcuma aromatica is a kinetically stable protein (2014), Process Biochem., 49, 1288-1296 .
[Gu 2014] Gu, W.; Chen, J.; Hou, L.; Huang, Y.; Xia, S.; Meng, Q.; Wang, W. The superoxide dismutase from red claw crayfish, Cherax quadricarinatus molecular cloning and characterization analysis (2014), Zool. Sci., 31, 725-734 .
[Soares 2016] Soares, A.; Oliveira, J.; Gondim, D.; Domingues, D.; Machado, O.; Jacinto, T. Assessment of stress-related enzymes in response to either exogenous salicylic acid or methyl jasmonate in Jatropha curcas L. leaves, an attractive plant to produce biofuel (2016), South Afr. J. Bot., 105, 163-168 .